Pathway: L-histidine degradation into L-glutamate
Organism: Salmonella heidelberg (strain SL476)

Class: Amino-acid degradation

Sub-pathway: N-formimidoyl-L-glutamate from L-histidine
Step 1 of 3: Histidine ammonia-lyase, gene hutH (SeHA_C0918), UniProt B4TC45, EC 4.3.1.3
  L-histidine = trans-urocanate + NH4(+) [RHEA:21232]
  Location: Cytoplasm
  Evidence for the pathway: by sequence model
Step 2 of 3: Urocanate hydratase, gene hutU (SeHA_C0917), UniProt B4TC44, EC 4.2.1.49
  4-imidazolone-5-propanoate = trans-urocanate + H2O [RHEA:13101]
  Cofactors: NAD(+)
  Location: Cytoplasm
  Evidence for the pathway: by sequence model
Step 3 of 3: Imidazolonepropionase, gene hutI (SeHA_C0914), UniProt B4TC41, EC 3.5.2.7
  4-imidazolone-5-propanoate + H2O = N-formimidoyl-L-glutamate [RHEA:23660]
  Cofactors: Zn(2+), Fe(3+)
  Location: Cytoplasm
  Evidence for the pathway: by sequence model

Sub-pathway: L-glutamate from N-formimidoyl-L-glutamate (hydrolase route)
Step 1 of 1: Formimidoylglutamase, gene hutG (SeHA_C0915), UniProt B4TC42, EC 3.5.3.8
  N-formimidoyl-L-glutamate + H2O = formamide + L-glutamate [RHEA:22492]
  Cofactors: Mn(2+)
  Evidence for the pathway: by sequence model
